Reaction: H(+) (MNXM1) + 4alpha-methyl-cholesta-8,14-dienol (MNXM37782) + NADPH (MNXM738702) = NADP(+) (MNXM5) + 4alpha-methyl-5alpha-cholest-8-en-3beta-ol (MNXM736087)
Mass and charge balanced.
Compounds:
- H(+) (MNXM1; mnx:PROTON), H, charge 1, SMILES [H+]
- 4alpha-methyl-cholesta-8,14-dienol (MNXM37782; metacycM:CPD-4183), C28H46O, charge 0, SMILES CC(C)CCC[C@@H](C)[C@H]1CC=C2C3=C(CC[C@@]21C)[C@@]1(C)CC[C@H](O)[C@@H](C)[C@@H]1CC3
- NADPH (MNXM738702; chebi:57783), C21H26N7O17P3, charge -4, SMILES NC(=O)C1=CN([C@@H]2O[C@H](COP(=O)([O-])OP(=O)([O-])OC[C@H]3O[C@@H](N4C=NC5=C4N=CN=C5N)[C@H](OP(=O)([O-])[O-])[C@@H]3O)[C@@H](O)[C@H]2O)C=CC1
- NADP(+) (MNXM5; chebi:58349), C21H25N7O17P3, charge -3, SMILES NC(=O)C1=CC=C[N+]([C@@H]2O[C@H](COP(=O)([O-])OP(=O)([O-])OC[C@H]3O[C@@H](N4C=NC5=C4N=CN=C5N)[C@H](OP(=O)([O-])[O-])[C@@H]3O)[C@@H](O)[C@H]2O)=C1
- 4alpha-methyl-5alpha-cholest-8-en-3beta-ol (MNXM736087; chebi:87051), C28H48O, charge 0, SMILES CC(C)CCC[C@@H](C)[C@H]1CC[C@H]2C3=C(CC[C@]12C)[C@@]1(C)CC[C@H](O)[C@@H](C)[C@@H]1CC3

The same reaction in each source database:
- MetaCyc: 4alpha-methyl-5alpha-cholesta-8-en-3-ol + NADP+ <= 4alpha-methyl-cholesta-8,14-dienol + NADPH + H+

Names: Delta(14)-sterol reductase
EC numbers: 1.3.1.70 (Delta(14)-sterol reductase)
Source identifiers: MetaCyc RXN-20439
MetaNetX MNXR164813
